Ionically Tagged Magnetic Nanoparticles with Urea Linkers: Application for Preparation of 2-Aryl-quinoline-4-carboxylic Acids via an Anomeric-Based Oxidation Mechanism
Ionically Tagged Magnetic Nanoparticles with Urea Linkers: Application for Preparation of 2-Aryl-quinoline-4-carboxylic Acids via an Anomeric-Based Oxidation Mechanism. Parvin Ghasemi, et al. ACS Omega. 2020 Feb 25;5(7):3207-3217. PMC7045317, S8

. Reasonable Mechanistic Pathway for the Synthesis of Molecule 1a.
